TSPAN5 (Homo sapiens): relations recorded in Comparative Toxicogenomics Database
This database curates links between chemicals and genes. Its gene-to-gene pairs are inferred by rule, often only because both genes are linked to the same chemical, so the cited papers may not show a direct effect.

TSPAN5 has its expression controlled by EGF [PMID 24758408]; NOG [PMID 27188386]; TGFB1 [PMID 30165855].
TSPAN5 has its state changed by ABCB1 [PMID 25728017, 28903495]; ALAD [PMID 16341691, 19515364, 20510440, 28903495, 30025905, 30081045]; ALDH2 [PMID 28212632, 28903495]; BACH1 [PMID 28903495, 36096218]; GCLM [PMID 25728017, 28903495]; GSTT1 [PMID 25728017, 28903495]; HECTD4 [PMID 28212632, 28903495]; MT2A [PMID 22005883, 28903495]; MYL2 [PMID 28212632, 28903495]; SLC11A2 [PMID 25483413, 28903495]; SLC4A7 [PMID 17687451, 28903495]; STIM1 [PMID 24953315, 28903495]; TRPC1 [PMID 24953315, 28903495]; VDR [PMID 19515364, 20692022, 23433214, 28903495].
TSPAN5 is affected by (-)-epigallocatechin 3-gallate [PMID 22079256]; 17beta-estradiol [PMID 14699072, 24758408, 30165855]; 2,3,7,8-tetrachlorodibenzodioxine [PMID 22298810]; Arsenic [PMID 25304211]; CGP 52608 [PMID 28238834]; Licochalcone B [PMID 33647349]; N(alpha)-methyl-L-tryptophan [PMID 31054353]; acrolein [PMID 32699268]; aflatoxin B1 [PMID 27153756]; all-trans-retinoic acid [PMID 21934132, 23724009]; alpha-pinene [PMID 32699268]; benzo[a]pyrene [PMID 20064835, 20106945, 21632981, 22316170, 27901495]; benzo[a]pyrene diol epoxide I [PMID 20382639]; bisphenol A [PMID 22576693, 28505145, 31601247]; calcitriol [PMID 16002434]; chromium(6+) [PMID 30690063]; cisplatin [PMID 19561079]; cyclosporin A [PMID 25562108]; dorsomorphin [PMID 27188386]; doxorubicin [PMID 29803840]; fulvestrant [PMID 31601247]; hydrogen peroxide [PMID 20044591]; lead(0) [PMID 28903495]; menadione [PMID 20044591]; ozone [PMID 32699268, 35430440].
TSPAN5 is affected by paracetamol [PMID 29067470, 33387578]; potassium chromate [PMID 22079256, 22714537]; quercetin [PMID 21632981]; sodium arsenite [PMID 28589171]; sunitinib [PMID 31533062]; tert-butyl hydroperoxide [PMID 15336504]; trichostatin A [PMID 24935251, 26272509, 27188386]; triclosan [PMID 30510588]; urethane [PMID 28818685]; valproic acid [PMID 19101580, 23179753, 24935251, 25979313, 26272509, 27188386 and 1 more]; volatile organic compound [PMID 32699268]; vorinostat [PMID 26272509, 27188386].
TSPAN5 is in a complex with RORA.